MNXR204000: reaction in the MetaNetX namespace

Reaction: H(+) (MNXM1) [side 1] + ADP (MNXM40333) [side 1] + 4-OH-midazolam-glucuronide (MNXM744451) [side 1] + phosphate (MNXM9) [side 1] = ATP (MNXM3) [side 1] + 4-OH-midazolam-glucuronide (MNXM744451) [side 2] + H2O (WATER) [side 1]
Mass and charge balanced. Transport between compartments.
Compounds:
- H(+) (MNXM1; mnx:PROTON), H, charge 1, SMILES [H+]
- ADP (MNXM40333; chebi:456216), C10H12N5O10P2, charge -3, SMILES NC1=NC=NC2=C1N=CN2[C@@H]1O[C@H](COP(=O)([O-])OP(=O)([O-])[O-])[C@@H](O)[C@H]1O
- 4-OH-midazolam-glucuronide (MNXM744451; biggM:4hmdgluc), C24H21ClFN3O7, charge 0, SMILES CC1=NC=C2C(OC3OC(C(=O)O)C(O)C(O)C3O)N=C(C3=CC=CC=C3F)C3=CC(Cl)=CC=C3N21
- phosphate (MNXM9; chebi:43474), HO4P, charge -2, SMILES [H]OP(=O)([O-])[O-]
- ATP (MNXM3; chebi:30616), C10H12N5O13P3, charge -4, SMILES NC1=NC=NC2=C1N=CN2[C@@H]1O[C@H](COP(=O)([O-])OP(=O)([O-])OP(=O)([O-])[O-])[C@@H](O)[C@H]1O
- H2O (WATER; mnx:WATER), H2O, charge 0, SMILES [H]O[H]

The same reaction in each source database:
- VMH 4HMDGLUCabc: Water [cytosol] + ATP [cytosol] + 4-OH-midazolam-glucuronide [extracellular] => h [cytosol] + ADP [cytosol] + hydrogenphosphate [cytosol] + 4-OH-midazolam-glucuronide [cytosol]
